Text mining of the figure suggests these Homo sapiens genes: TNF, FADD, BIRC2, ITCH, CFLAR, MAP3K9, TAB3, FOS, TRAF2, CEBPB, BCL3, ATF4, BAG4, NFKB1, NFKBIA, CHUK, CXCL1, CXCL6, CSF1, CSF2, FAS, JAG1, IL1B, LTA, TRAF1, JUNB, JUN, MMP3, MMP14, MMP9, EDN1, VEGFD, NOD2, RIPK3, MLKL, SELE, ICAM1, PTGS2, TRAF3

Caption: Representation of the KEGG TNF Signaling Pathway, showing up-regulated (red boxes) and down-regulated (green boxes) genes.
Paper: Integrated analysis of microRNA expression in tears of Kazakh patients with climatic droplet keratopathy in Xinjiang, China. Zhixiang Hua, et al. Heliyon. 2023 Oct;9(10):e20214. PMC10550586, F4
Pathway figure: Representation of the KEGG TNF Signaling Pathway, showing up-regulated (red boxes) and down-regulated (green boxes) genes
